Iron-sulfur cluster biosynthesis in Shewanella baltica (strain OS195)

Class: Cofactor biosynthesis

Member: Cysteine desulfurase IscS, gene iscS (Sbal195_2502), UniProt A9L3R0, EC 2.8.1.7
  (sulfur carrier)-H + L-cysteine = (sulfur carrier)-SH + L-alanine [RHEA:43892]
  Cofactors: pyridoxal 5'-phosphate
  Location: Cytoplasm
  Function: Master enzyme that delivers sulfur to a number of partners involved in Fe-S cluster assembly, tRNA modification or cofactor biosynthesis. Catalyzes the removal of elemental sulfur atoms from cysteine to produce alanine. Functions as a sulfur delivery protein for Fe-S cluster synthesis onto IscU, an Fe-S scaffold assembly protein, as well as other S acceptor proteins.
  Evidence for the pathway: by sequence model
